7,8-dihydroneopterin triphosphate biosynthesis in Clostridium acetobutylicum (strain ATCC 824 / DSM 792 / JCM 1419 / IAM 19013 / LMG 5710 / NBRC 13948 / NRRL B-527 / VKM B-1787 / 2291 / W)

Class: Cofactor biosynthesis

Sub-pathway: 7,8-dihydroneopterin triphosphate from GTP
Step 1 of 1: GTP cyclohydrolase 1, gene folE (CA_C3626), UniProt Q97D54, EC 3.5.4.16
  GTP + H2O = 7,8-dihydroneopterin 3'-triphosphate + formate + H(+) [RHEA:17473]
  Evidence for the pathway: by sequence model
